Glycan: (Gal)1 (GalNAc)1 (GlcNAc)1 (Cer)1
KEGG glycan G12379

Properties
Mass: 568.5 (Cer)
Composition: (Gal)1 (GalNAc)1 (GlcNAc)1 (Cer)1
